EC 1.3.1.13, prephenate dehydrogenase (NADP+) (SABIO-RK enzyme)
Other names: prephenate:NADP+ oxidoreductase (decarboxylating); prephenate dehydrogenase; prephenate (nicotinamide adenine dinucleotide phosphate) dehydrogenase; prephenate dehydrogenase (NADP)
Class: Oxidoreductases > Acting on the CH-CH group of donors > With NAD(+) or NADP(+) as acceptor

Reactions measured:
- NADP+ + Prephenate <-> H+ + NADPH + CO2 + 3-(4-Hydroxyphenyl)pyruvate